MNXR159608: Na+/fumarate symporter

Reaction: Na(+) (MNXM27) [side 1] + fumarate (MNXM737340) [side 1] = Na(+) (MNXM27) [side 2] + fumarate (MNXM737340) [side 2]
Mass and charge balanced. Transport between compartments.

The same reaction in each source database:
- BiGG MFUMt8 (Na+/fumarate symporter): Fumarate [cytosol] + Sodium [cytosol] = Fumarate [extracellular] + Sodium [extracellular]
